# dTDP-glucose 4,6-dehydratase
KEGG ortholog K01710
Symbol: rfbB, rmlB, rffG
EC: 4.2.1.46

## Reactions catalysed
- dTDP-glucose <=> dTDP-4-oxo-6-deoxy-D-glucose + H2O (R06513)

## Pathways
- Streptomycin biosynthesis (map00521)
- Polyketide sugar unit biosynthesis (map00523)
- Acarbose and validamycin biosynthesis (map00525)
- O-Antigen nucleotide sugar biosynthesis (map00541)
- Biosynthesis of vancomycin group antibiotics (map01055)
- Metabolic pathways (map01100)
- Biosynthesis of secondary metabolites (map01110)
- Biosynthesis of nucleotide sugars (map01250)

## Modules
- dTDP-L-Rha biosynthesis, Glc-1P => dTDP-L-Rha (M00793)
- dTDP-6-deoxy-L-Tal biosynthesis, Glc-1P => dTDP-6-deoxy-L-Tal (M01022)
- dTDP-D-Fuc3NAc biosynthesis, Glc-1P => dTDP-D-Fuc3NAc (M01023)
- dTDP-Qui3NAc biosynthesis, Glc-1P => dTDP-Qui3NAc (M01024)
- dTDP-D-Fuc4NAc biosynthesis, Glc-1P => dTDP-D-Fuc4NAc (M01025)
- dTDP-Qui4NAc biosynthesis, Glc-1P => dTDP-Qui4NAc (M01026)
- dTDP-D-Fucf biosynthesis, Glc-1P => dTDP-D-Fucf (M01027)

## Diseases
- Catel-Manzke syndrome (H01845)

## Functional classification
- Enzymes > 4. Lyases > 4.2  Carbon-oxygen lyases > 4.2.1  Hydro-lyases > 4.2.1.46  dTDP-glucose 4,6-dehydratase

## Genes in model organisms
- Homo sapiens (human): TGDS
- Mus musculus (house mouse): Tgds
- Escherichia coli K-12 MG1655: rfbB, rffG
- Bacillus subtilis subsp. subtilis 168: spsJ
- Rattus norvegicus (rat): Tgds
- Danio rerio (zebrafish): tgds
- Schizosaccharomyces pombe (fission yeast): tgd1
- Mycobacterium tuberculosis H37Rv: rmlB, rmlB3, epiB
- Pseudomonas aeruginosa PAO1: rmlB
- Synechocystis sp. PCC 6803: rfbB

## Cross-references
- COG: COG1088
- GO: 0008460

## References
- Jiang XM et al. Structure and sequence of the rfb (O antigen) gene cluster of Salmonella serovar typhimurium (strain LT2). Mol Microbiol 5:695-713 (1991) PMID:1710759
